MNXR170901: reaction in the MetaNetX namespace

Reaction: a 2'-deoxyguanosine in DNA + lactate = an N(2)-(1-hydroxy-2-oxopropyl)-2'-deoxyguanosine in DNA + H2O
Not balanced or not checked.
Compounds:
- a 2'-deoxyguanosine in DNA (MNXM1090305; rheaG:11367)
- lactate (MNXM733758; chebi:24996), C3H5O3, charge -1, SMILES CC(O)C(=O)[O-]
- an N(2)-(1-hydroxy-2-oxopropyl)-2'-deoxyguanosine in DNA (MNXM1090982; rheaG:14856)
- H2O (WATER; mnx:WATER), H2O, charge 0, SMILES [H]O[H]

The same reaction in each source database:
- Rhea 57300: an N(2)-(1-hydroxy-2-oxopropyl)-2'-deoxyguanosine in DNA + H2O = a 2'-deoxyguanosine in DNA + lactate + H(+)
